# MVK deficiency
KEGG variant 4598v1, Homo sapiens
Type: Loss of function
Gene: MVK  mevalonate kinase

## Variations
  mutations; OmimVar: 251170

## Networks
  Cholesterol biosynthesis (nt06034)

## Diseases
  Mevalonate kinase deficiency (H00206)
  Porokeratosis (H01933)

## References
  Prietsch V et al. Mevalonate kinase deficiency: enlarging the clinical and biochemical spectrum. Pediatrics 111:258-61 (2003) doi:10.1542/peds.111.2.258
  Zhang SQ et al. Exome sequencing identifies MVK mutations in disseminated superficial actinic porokeratosis. Nat Genet 44:1156-60 (2012) doi:10.1038/ng.2409
